Curated chemical-gene interactions, Comparative Toxicogenomics Database
Organism: Rattus norvegicus

Effects on cell and tissue processes:
- [Selenium deficiency affects peptide metabolic process] which results in increased abundance of the compound, in Heart (PMID 38796086)
- [[Selenium deficiency co-treated with T-2 Toxin] affects peptide metabolic process] which results in increased abundance of the compound, in Heart (PMID 38796086)

Compound: valylleucine (MeSH C041390)
